# The Uncharacterized Bacterial 5 TMS Protein-4 (UBP4) Family (TC 9.B.249)

Transporter Classification Database family. Class 9: Incompletely Characterized Transport Systems; subclass 9.B: Putative transport proteins.

The Uncharacterized Bacterial 5 TMS Protein-4 (UBP4) Family

This is a small family of proteins with 5 TMSs in a 2 + 2 + 1 arrangement. These proteins have sizes of ~170 - 200 aas.